# Citalopram Action Pathway (SMP0000424, PW000426)

Organism: Homo sapiens
Category: Drug Action

## Summary
Citalopram is a selective serotonin reuptake inhibitor that exerts antidepressive effects by selectively inhibiting serotonin reuptake in the brain. It does so by competing for the same binding site as serotonin on the the sodium-dependent serotonin transporter (SLC6A4). This increases the concentrations of serotonin in the synaptic cleft and reverses the state of low concentration seen in depression. Higher concentration of serotonin has also been shown to have long-term neuromodulatory effects. Binding of serotonin to certain serotonin receptors activate adenylate cyclase, which produces cAMP. cAMP activates protein kinase A which activates cAMP-responsive binding protein 1 (CREB-1). CREB-1 enters the nucleus and affects transcription of brain-derived neurotrophic factor (BDNF). BDNF subsequently stimulates neurogenesis, which may contribute to the long-term reversal of depression.

## Reactions
1. Transport: Potassium [Cytoplasm] => Potassium [Extracellular Space]; transporter: Nicotinic Acetylcholine Receptor (CHRNB2, CHRNA4), Voltage Gated Potassium Channel (KCND2, KCNIP2)
2. Transport: Sodium [Extracellular Space] => Sodium [Cytoplasm]; transporter: Sodium channel (SCN10A, SCN1B), Nicotinic Acetylcholine Receptor (CHRNB2, CHRNA4)
3. Transport: Calcium [Extracellular Space] => Calcium [Cytoplasm]; transporter: L type Calcium channel (CACNA2D2, CACNB1, CACNA1A), Nicotinic Acetylcholine Receptor (CHRNB2, CHRNA4), Glutamate receptor ionotropic (GRIN3A, GRIN2A, GRIN1)
4. Transport: Norepinephrine => Norepinephrine [Extracellular Space]
5. Transport: Sodium [Extracellular Space] + Norepinephrine [Extracellular Space] => Norepinephrine + Sodium; transporter: Sodium-dependent noradrenaline transporter (SLC6A2)
6. Transport: Serotonin => Serotonin [Extracellular Space]
7. Transport: Sodium [Extracellular Space] + Serotonin [Extracellular Space] => Serotonin + Sodium; transporter: Sodium-dependent serotonin transporter (SLC6A4)
8. Transport: Sodium [Extracellular Space] + Dopamine [Extracellular Space] => Dopamine + Sodium; transporter: Sodium-dependent dopamine transporter (SLC6A3)
9. Transport: Dopamine => Dopamine [Extracellular Space]
10. Adenosine triphosphate [Neuron, Cytoplasm] + Water [Neuron, Cytoplasm] + 3 Sodium [Neuron, Cytoplasm] + 2 Potassium [Neuron, Extracellular Space] => Adenosine diphosphate [Neuron, Cytoplasm] + Phosphate [Neuron, Cytoplasm] + 3 Sodium [Neuron, Extracellular Space] + 2 Potassium [Neuron, Cytoplasm]; catalyst: Sodium/potassium ATPase (ATP1A3, ATP1A2, FXYD2, ATP1B3, ATP1A4, ATP1B2, ATP1B1, ATP1A1) in Cell Membrane; EC 3.6.3.9
11. Citalopram + Water + Oxygen => Hydrogen peroxide + Citalopram N-oxide; catalyst: Cytochrome P450 2D6 (CYP2D6); EC 1.14.14.1; in Endoplasmic Reticulum Membrane
12. Water + Citalopram + Oxygen => Citalopram aldehyde + Hydrogen peroxide + Dimethylamine; catalyst: Amine oxidase [flavin-containing] B (MAOB), Amine oxidase [flavin-containing] A (MAOA); EC 1.4.3.4; in Mitochondrion
13. Oxygen + Citalopram aldehyde + Water => Hydrogen peroxide + Citalopram propionic acid; catalyst: Aldehyde oxidase (AOX1); in Cytoplasm
14. Citalopram + NADH + Oxygen => Water + Formaldehyde + NAD + N-Desmethylcitalopram; catalyst: Cytochrome P450 2D6 (CYP2D6), Cytochrome P450 3A7 (CYP3A7), Cytochrome P450 2C19 (CYP2C19); EC 1.14.14.1; in Endoplasmic Reticulum Membrane
15. NADH + Oxygen + N-Desmethylcitalopram => Water + Formaldehyde + Didemethylcitalopram + NAD; catalyst: Cytochrome P450 2D6 (CYP2D6); EC 1.14.14.1; in Endoplasmic Reticulum Membrane
16. Didemethylcitalopram + Water + Oxygen => Ammonia + Citalopram aldehyde + Hydrogen peroxide; catalyst: Amine oxidase [flavin-containing] A (MAOA), Amine oxidase [flavin-containing] B (MAOB); EC 1.4.3.4; in Mitochondrion
17. Water + N-Desmethylcitalopram + Oxygen => Citalopram aldehyde + Hydrogen peroxide + Methylammonium; catalyst: Amine oxidase [flavin-containing] A (MAOA), Amine oxidase [flavin-containing] B (MAOB); EC 1.4.3.4; in Mitochondrion
18. Pro-opiomelanocortin (POMC) => Beta-endorphin (POMC); catalyst: Neuroendocrine convertase 2 (PCSK2); EC 3.4.21.94
19. Transport: Beta-endorphin (POMC) => Beta-endorphin (POMC) [Extracellular Space]

## Regulation
Activation (+): Norepinephrine activation of Alpha-1A adrenergic receptor; Alpha-1A adrenergic receptor (ADRA1A) [Cell Membrane]; Norepinephrine [Extracellular Space]
Activation (+): Dopamine activation of dopamine receptor; Dopamine [Extracellular Space]; D(1A) dopamine receptor (DRD1) [Cell Membrane]
Activation (+): Beta-Endorphin activation of Mu-Type Receptor; Beta-endorphin (POMC) [Extracellular Space]; Mu-type opioid receptor (OPRM1) [Cell Membrane]
Activation (+): Serotonin activate of 5-hydroxytryptamine receptor 1A; 5-hydroxytryptamine receptor 1A (HTR1A) [Cell Membrane]; Serotonin [Extracellular Space]
Inhibition (-): Citalopram inhibition of Sodium-dependent serotonin transporter; Sodium-dependent serotonin transporter (SLC6A4) [Cell Membrane]; Citalopram

## Linked pathways
Beta-Endorphin activation of Mu-Type Receptor; Serotonin activate of 5-hydroxytryptamine receptor 1A; Norepinephrine activation of Alpha-1A adrenergic receptor; Dopamine activation of dopamine receptor; Citalopram inhibition of Sodium-dependent serotonin transporter

## Proteins
Glutamate [NMDA] receptor subunit 3A (GRIN3A, Q8TCU5); Amine oxidase [flavin-containing] B (MAOB, P27338); Sodium channel subunit beta-1 (SCN1B, Q07699); Amine oxidase [flavin-containing] A (MAOA, P21397); Sodium channel protein type 10 subunit alpha (SCN10A, Q9Y5Y9); Sodium-dependent noradrenaline transporter (SLC6A2, P23975); Aldehyde oxidase (AOX1, Q06278); Sodium-dependent serotonin transporter (SLC6A4, P31645); Voltage-dependent calcium channel subunit alpha-2/delta-2 (CACNA2D2, Q9NY47); Sodium-dependent dopamine transporter (SLC6A3, Q01959); Voltage-dependent P/Q-type calcium channel subunit alpha-1A (CACNA1A, O00555); Glutamate [NMDA] receptor subunit zeta-1 (GRIN1, Q05586); 5-hydroxytryptamine receptor 1A (HTR1A, P08908); Voltage-dependent L-type calcium channel subunit beta-1 (CACNB1, Q02641); Kv channel-interacting protein 2 (KCNIP2, Q9NS61); Glutamate [NMDA] receptor subunit epsilon-1 (GRIN2A, Q12879); Potassium voltage-gated channel subfamily D member 2 (KCND2, Q9NZV8); Sodium/potassium-transporting ATPase subunit alpha-2 (ATP1A2, P50993); Sodium/potassium-transporting ATPase subunit alpha-3 (ATP1A3, P13637); Cytochrome P450 2D6 (CYP2D6, P10635); Cytochrome P450 3A7 (CYP3A7, P24462); Alpha-1A adrenergic receptor (ADRA1A, P35348); ATPase, (Na+)/K+ transporting, beta 4 polypeptide (B7ZKV8); Beta-endorphin (POMC, P01203); Cytochrome P450 2C19 (CYP2C19, P33261); Sodium/potassium-transporting ATPase subunit gamma (FXYD2, P54710); Sodium/potassium-transporting ATPase subunit beta-3 (ATP1B3, P54709); Neuroendocrine convertase 2 (PCSK2, P16519); Neuronal acetylcholine receptor subunit alpha-4 (CHRNA4, P43681); Pro-opiomelanocortin (POMC, P01189); D(1A) dopamine receptor (DRD1, P21728); Neuronal acetylcholine receptor subunit beta-2 (CHRNB2, P17787); Sodium/potassium-transporting ATPase subunit beta-1 (ATP1B1, P05026); Sodium/potassium-transporting ATPase subunit beta-2 (ATP1B2, P14415); Sodium/potassium-transporting ATPase subunit alpha-4 (ATP1A4, Q13733); Sodium/potassium-transporting ATPase subunit alpha-1 (ATP1A1, P05023); Mu-type opioid receptor (OPRM1, P35372)

## Metabolites
Adenosine diphosphate; Adenosine triphosphate; Ammonia; Calcium; Citalopram; Citalopram N-oxide; Citalopram aldehyde; Citalopram propionic acid; Didemethylcitalopram; Dimethylamine; Dopamine; Formaldehyde; Hydrogen peroxide; Methylammonium; N-Desmethylcitalopram; NAD; NADH; Norepinephrine; Oxygen; Phosphate; Potassium; Serotonin; Sodium; Water

## References
PMID 10860138, PMID 15600376, PMID 8452685, PMID 7681602, PMID 7684072, PMID 3418353, PMID 3387449, PMID 1886775, PMID 2023912, PMID 8515265, PMID 17022944, PMID 23857892, PMID 8248161, PMID 2574001, PMID 15768052, PMID 21289075, PMID 23584863, PMID 18472347, PMID 20628619